chitin deacetylase
Rhea reaction RHEA:10464

Enzyme classification: EC 3.5.1.41, chitin deacetylase
Equation: [(1->4)-N-acetyl-beta-D-glucosaminyl](n) + n H2O = chitosan + n acetate
Left side:
- [(1->4)-N-acetyl-beta-D-glucosaminyl](n): POLYMER:9593; formula H2O(C8H13NO5)n, charge (0)(0)n; polymer of CHEBI:17029
- n x H2O [water]: CHEBI:15377; formula H2O, charge 0; SMILES O
Right side:
- chitosan: POLYMER:9597; formula H2O(C6H12NO4)n, charge (0)(1)n; polymer of CHEBI:57704
- n x acetate: CHEBI:30089; formula C2H3O2, charge -1; SMILES CC(=O)[O-]
Status: approved, chemically balanced.
Gene Ontology function: GO:0004099 chitin deacetylase activity
Cross-references: MetaCyc CHITIN-DEACETYLASE-RXN; KEGG R02333

Enzymes curated in Swiss-Prot (18 proteins, 11 organisms):
- Aspergillus nidulans (strain FGSC A4 / ATCC 38163 / CBS 112.46 / NRRL 194 / M139) (Emericella nidulans): cda, Chitin deacetylase (Q5AQQ0; physiological direction left-to-right; experimental; PMID:19760058, PMID:28496100)
- Bombyx mori (Silk moth): CDA1, Chitin deacetylase 1 (H9J9M0; experimental; PMID:30755482); CDA8, Chitin deacetylase 8 (H9JW43; experimental; PMID:30755482); CDA7, Chitin deacetylase 7 (H9JW44; experimental; PMID:24473143)
- Colletotrichum lindemuthianum (Bean anthracnose fungus) (Glomerella lindemuthiana): CDA, Chitin deacetylase (Q6DWK3; physiological direction left-to-right; experimental; PMID:10518926, PMID:10629946, PMID:10795812, PMID:10913295, PMID:12775215, PMID:15555935, PMID:16232493, PMID:16878976, PMID:8987657, PMID:9373940)
- Pestalotiopsis sp: CDA, Chitin deacetylase (A0A1L3THR9; physiological direction left-to-right; experimental; PMID:27901067)
- Saccharomyces cerevisiae (strain ATCC 204508 / S288c) (Baker's yeast): CDA1, Chitin deacetylase 1 (Q06702; physiological direction left-to-right; curator inference; PMID:9133736); CDA2, Chitin deacetylase 2 (Q06703; physiological direction left-to-right; experimental; PMID:11812231, PMID:9133736)
- Verticillium dahliae (strain VdLs.17 / ATCC MYA-4575 / FGSC 10137) (Verticillium wilt): PDA1, Extracellular chitin deacetylase PDA1 (G2X9U7; physiological direction left-to-right; experimental; PMID:31636399); PDA2, Chitin deacetylase PDA2 (G2XC45; physiological direction left-to-right; curator inference; PMID:31636399)
- Amylomyces rouxii (Filamentous fungus) (Mucor rouxii): CDA, Chitin deacetylase (P50325; physiological direction left-to-right; by similarity)
- Cryptococcus deneoformans (strain B-3501A) (Cryptococcus neoformans var. neoformans serotype D): CDA3, Chitin deacetylase 3 (P0CP77; physiological direction left-to-right; by similarity); CDA2, Chitin deacetylase 2 (Q55U20; physiological direction left-to-right; by similarity)
- Cryptococcus deneoformans (strain JEC21 / ATCC MYA-565) (Cryptococcus neoformans var. neoformans serotype D): CDA3, Chitin deacetylase 3 (P0CP76; physiological direction left-to-right; by similarity)
- Cryptococcus neoformans (strain H99 / ATCC 208821 / CBS 10515 / FGSC 9487) (Cryptococcus neoformans var. grubii serotype A): CDA2, Chitin deacetylase 2 (J9VND2; physiological direction left-to-right; curator inference; PMID:17400891, PMID:22354955); CDA1, Chitin deacetylase 1 (J9VPD7; physiological direction left-to-right; curator inference; PMID:17400891, PMID:30459196); CDA3, Chitin deacetylase 3 (P82476; physiological direction left-to-right; curator inference; PMID:17400891)
- Trichophyton mentagrophytes (strain ATCC MYA-4681 / CBS 112371) (Arthroderma benhamiae): CDA, Chitin deacetylase (D4AM78; physiological direction left-to-right; by similarity)

Literature: PMID:15862318
